# dTDP-2,6-dideoxy-L-glycero-hex-2-enos-4-ulose <=> dTDP-3,4-dioxo-2,6-dideoxy-L-glucose
KEGG reaction R08591

Equation
dTDP-2,6-dideoxy-L-glycero-hex-2-enos-4-ulose <=> dTDP-3,4-dioxo-2,6-dideoxy-L-glucose

Compounds
* dTDP-2,6-dideoxy-L-glycero-hex-2-enos-4-ulose (C11931)
* dTDP-3,4-dioxo-2,6-dideoxy-L-glucose (C17139, C16H22N2O14P2)

Substrate-product pairs
* dTDP-2,6-dideoxy-L-glycero-hex-2-enos-4-ulose / dTDP-3,4-dioxo-2,6-dideoxy-L-glucose (RC02365)
